# Bergaptol
KEGG compound C00758
Also called: 5-Hydroxypsoralen; 5-Hydroxyfuranocoumarin

## Properties
  Formula: C11H6O4
  Exact mass: 202.0266
  Mol weight: 202.16

## Reactions
  S-Adenosyl-L-methionine + Bergaptol <=> S-Adenosyl-L-homocysteine + Bergapten (R02882, EC 2.1.1.69)
  Psoralen + NADPH + Oxygen + H+ <=> Bergaptol + NADP+ + H2O (R08998, EC 1.14.13.-)
  Bergaptol + Geranyl diphosphate <=> Bergamottin + Diphosphate (R12881, EC 2.5.1.-)
  Bergaptol <=> 5,8-Dihydroxypsoralen (R12888)

## Pathways
  Biosynthesis of various plant secondary metabolites (map00999)
  Biosynthesis of phenylpropanoids (map01061)
  Biosynthesis of secondary metabolites (map01110)

## Classification
  Phytochemical compounds > Phenylpropanoids > Coumarins > Furanocoumarins

## Cross-references
  CAS: 486-60-2
  PubChem: 4020
  ChEBI: 17377
  KNApSAcK: C00000581
  PDB-CCD: 8B6[PDBj]
  J-GLOBAL: J12.566K
